Candidate Homo sapiens genes, from OCR of the figure and alias matching: NFKB1, IL1B, PTGER3

Caption: The COX-2/PGE2/EP3/Gi/o/cAMP/GSIS pathway in the β-cell. The mechanism for IL-1β stimulation of PGE2synthesis is via increasing COX-2 mRNA and protein levels, which in the presence of AA increase synthesis of PGE2, which in turn binds to its receptor EP3. The postreceptor mechanism of action for EP3 is mediated by an increase in Gi/o activity, which in turn decreases intracellular cAMP levels with a consequent decrease in GSIS. When EPA rather than AA is the dominantly available substrate, PGE3 rather than PGE2synthesis is favored. PGE3 has only one-tenth of the PGE2 efficacy to decrease GSIS (). NS-398 and SC-236 are COX-2 inhibitors. Misoprostol is an EP3 agonist. Information taken from Robertson et al. (), Tran and colleagues (,), and Seaquist and colleagues (,). IκB, inhibitor of κB; NF-κB, nuclear factor-κB.
Paper: The COX-2/PGE2/EP3/Gi/o/cAMP/GSIS Pathway in the Islet: The Beat Goes On. R. Paul Robertson. Diabetes. 2017 Jun;66(6):1464-1466. PMC5440014, F1
Pathway figure: The COX-2/PGE2/EP3/Gi/o/cAMP/GSIS pathway in the Beta-cell
